Causal activity model. Organism: Danio rerio.

1. activity of ezh1 [PMID 34143974]
   is causally upstream of or within arterial endothelial cell fate commitment [PMID 34143974]

Gene products: ezh1

Model: Artery cell fate regulation enabled by ezh1 Drer